Glycerophospholipid Metabolism in Escherichia coli O103:H2 str. 12009 (part 2 of 2)
Subsystem of iECO103_1326, a genome-scale metabolic model of Escherichia coli O103:H2 str. 12009. It holds 246 reactions and 24 genes.

- 2-Acyl-sn-glycero-3-phosphoglycerol (n-C18:1) + ATP + Octadecenoate (n-C18:1) => AMP + Phosphatidylglycerol (dioctadec-11-enoyl, n-C18:1) + Diphosphate in the cytosol. 2-acyl-glycerophospho-glycerol acyltransferase (n-C18:1), encoded by aas [ECO103_3396]. MetaNetX MNXR94777.
- Acetol cytosol + H+ + NADH => (R)-Propane-1,2-diol + NAD+ in the cytosol. Aldose reductase (acetol), encoded by gldA [ECO103_4702]. MetaNetX MNXR95790.
- Sn-Glycero-3-phosphocholine + H2O => Choline + Glycerol 3-phosphate + H+ in the cytosol. Glycerophosphodiester phosphodiesterase (Glycerophosphocholine) (EC 3.1.4.46, 3.1.4.2), encoded by ugpQ [ECO103_4169]. Rhea 16061, 16063; KEGG R01030; MetaNetX MNXR100410.
- Sn-Glycero-3-phosphocholine + H2O => Choline + Glycerol 3-phosphate + H+ in the periplasm. Glycerophosphodiester phosphodiesterase (Glycerophosphocholine) (EC 3.1.4.46, 3.1.4.2), encoded by glpQ [ECO103_2708]. Rhea 16061, 16063; KEGG R01030; MetaNetX MNXR100410.
- Glycerophosphoserine + H2O => Glycerol 3-phosphate + H+ + L-Serine in the cytosol. Glycerophosphodiester phosphodiesterase (Glycerophosphoserine) (EC 3.1.4.46), encoded by ugpQ [ECO103_4169]. Rhea 29877, 29875; MetaNetX MNXR100412.
- Glycerophosphoserine + H2O => Glycerol 3-phosphate + H+ + L-Serine in the periplasm. Glycerophosphodiester phosphodiesterase (Glycerophosphoserine) (EC 3.1.4.46), encoded by glpQ [ECO103_2708]. Rhea 29877, 29875; MetaNetX MNXR100412.
- Sn-Glycero-3-phospho-1-inositol + H2O => Glycerol 3-phosphate + H+ + Myo-Inositol in the cytosol. Glycerophosphodiester phosphodiesterase (Glycerophosphoinositol) (EC 3.1.4.44), encoded by ugpQ [ECO103_4169]. Rhea 16502, 16501; KEGG R01193; MetaNetX MNXR100414.
- Sn-Glycero-3-phospho-1-inositol + H2O => Glycerol 3-phosphate + H+ + Myo-Inositol in the periplasm. Glycerophosphodiester phosphodiesterase (Glycerophosphoinositol) (EC 3.1.4.44), encoded by glpQ [ECO103_2708]. Rhea 16502, 16501; KEGG R01193; MetaNetX MNXR100414.
- 2-tetradec-7-enoyl-sn-glycerol 3-phosphate + H2O => Glycerol 3-phosphate + 2 H+ + Tetradecenoate (n-C14:1) in the cytosol. Lysophospholipase L2 (2-acylglycerophosphotidate, n-C14:1) (EC 3.1.1.5), encoded by pldB [ECO103_4338]. MetaNetX MNXR101164.
- 2-hexadecanoyl-sn-glycerol 3-phosphate + H2O => Glycerol 3-phosphate + 2 H+ + Hexadecanoate (n-C16:0) in the cytosol. Lysophospholipase L2 (2-acylglycerophosphotidate, n-C16:0) (EC 3.1.1.5), encoded by pldB [ECO103_4338]. MetaNetX MNXR101165.
- 2-hexadec-9-enoyl-sn-glycerol 3-phosphate + H2O => Glycerol 3-phosphate + 2 H+ + Hexadecenoate (n-C16:1) in the cytosol. Lysophospholipase L2 (2-acylglycerophosphotidate, n-C16:1), encoded by pldB [ECO103_4338]. MetaNetX MNXR101166.
- 2-octadecanoyl-sn-glycerol 3-phosphate + H2O => Glycerol 3-phosphate + 2 H+ + Octadecanoate (n-C18:0) in the cytosol. Lysophospholipase L2 (2-acylglycerophosphotidate, n-C18:0) (EC 3.1.1.5), encoded by pldB [ECO103_4338]. MetaNetX MNXR101167.
- 2-octadec-11-enoyl-sn-glycerol 3-phosphate + H2O => Glycerol 3-phosphate + 2 H+ + Octadecenoate (n-C18:1) in the cytosol. Lysophospholipase L2 (2-acylglycerophosphotidate, n-C18:1), encoded by pldB [ECO103_4338]. MetaNetX MNXR101168.
- 2-Acyl-sn-glycero-3-phosphoethanolamine (n-C12:0) + H2O => Dodecanoate (n-C12:0) + Sn-Glycero-3-phosphoethanolamine + H+ in the cytosol. Lysophospholipase L2 (2-acylglycerophosphoethanolamine, n-C12:0), encoded by pldB [ECO103_4338]. MetaNetX MNXR101183.
- 2-Acyl-sn-glycero-3-phosphoethanolamine (n-C14:0) + H2O => Sn-Glycero-3-phosphoethanolamine + H+ + Tetradecanoate (n-C14:0) in the cytosol. Lysophospholipase L2 (2-acylglycerophosphoethanolamine, n-C14:0), encoded by pldB [ECO103_4338]. MetaNetX MNXR101184.
- 2-Acyl-sn-glycero-3-phosphoethanolamine (n-C14:1) + H2O => Sn-Glycero-3-phosphoethanolamine + H+ + Tetradecenoate (n-C14:1) in the cytosol. Lysophospholipase L2 (2-acylglycerophosphoethanolamine, n-C14:1), encoded by pldB [ECO103_4338]. MetaNetX MNXR101185.
- 2-Acyl-sn-glycero-3-phosphoethanolamine (n-C16:0) + H2O => Sn-Glycero-3-phosphoethanolamine + H+ + Hexadecanoate (n-C16:0) in the cytosol. Lysophospholipase L2 (2-acylglycerophosphoethanolamine, n-C16:0) (EC 3.1.1.5), encoded by pldB [ECO103_4338]. MetaNetX MNXR101186.
- 2-Acyl-sn-glycero-3-phosphoethanolamine (n-C16:1) + H2O => Sn-Glycero-3-phosphoethanolamine + H+ + Hexadecenoate (n-C16:1) in the cytosol. Lysophospholipase L2 (2-acylglycerophosphoethanolamine, n-C16:1), encoded by pldB [ECO103_4338]. MetaNetX MNXR101187.
- 2-Acyl-sn-glycero-3-phosphoethanolamine (n-C18:0) + H2O => Sn-Glycero-3-phosphoethanolamine + H+ + Octadecanoate (n-C18:0) in the cytosol. Lysophospholipase L2 (2-acylglycerophosphoethanolamine, n-C18:0) (EC 3.1.1.5), encoded by pldB [ECO103_4338]. MetaNetX MNXR101188.
- 2-Acyl-sn-glycero-3-phosphoethanolamine (n-C18:1) + H2O => Sn-Glycero-3-phosphoethanolamine + H+ + Octadecenoate (n-C18:1) in the cytosol. Lysophospholipase L2 (2-acylglycerophosphoethanolamine, n-C18:1), encoded by pldB [ECO103_4338]. MetaNetX MNXR101189.
- 2-Acyl-sn-glycero-3-phosphoglycerol (n-C12:0) + H2O => Dodecanoate (n-C12:0) + Glycerophosphoglycerol + H+ in the cytosol. Lysophospholipase L2 (2-acylglycerophosphoglycerol, n-C12:0), encoded by pldB [ECO103_4338]. MetaNetX MNXR101190.
- 2-Acyl-sn-glycero-3-phosphoglycerol (n-C14:0) + H2O => Glycerophosphoglycerol + H+ + Tetradecanoate (n-C14:0) in the cytosol. Lysophospholipase L2 (2-acylglycerophosphoglycerol, n-C14:0), encoded by pldB [ECO103_4338]. MetaNetX MNXR101191.
- 2-Acyl-sn-glycero-3-phosphoglycerol (n-C14:1) + H2O => Glycerophosphoglycerol + H+ + Tetradecenoate (n-C14:1) in the cytosol. Lysophospholipase L2 (2-acylglycerophosphoglycerol, n-C14:1), encoded by pldB [ECO103_4338]. MetaNetX MNXR101192.
- 2-Acyl-sn-glycero-3-phosphoglycerol (n-C16:0) + H2O => Glycerophosphoglycerol + H+ + Hexadecanoate (n-C16:0) in the cytosol. Lysophospholipase L2 (2-acylglycerophosphoglycerol, n-C16:0), encoded by pldB [ECO103_4338]. MetaNetX MNXR101193.
- 2-Acyl-sn-glycero-3-phosphoglycerol (n-C16:1) + H2O => Glycerophosphoglycerol + H+ + Hexadecenoate (n-C16:1) in the cytosol. Lysophospholipase L2 (2-acylglycerophosphoglycerol, n-C16:1), encoded by pldB [ECO103_4338]. MetaNetX MNXR101194.
- 2-Acyl-sn-glycero-3-phosphoglycerol (n-C18:0) + H2O => Glycerophosphoglycerol + H+ + Octadecanoate (n-C18:0) in the cytosol. Lysophospholipase L2 (2-acylglycerophosphoglycerol, n-C18:0), encoded by pldB [ECO103_4338]. MetaNetX MNXR101195.
- 2-Acyl-sn-glycero-3-phosphoglycerol (n-C18:1) + H2O => Glycerophosphoglycerol + H+ + Octadecenoate (n-C18:1) in the cytosol. Lysophospholipase L2 (2-acylglycerophosphoglycerol, n-C18:1), encoded by pldB [ECO103_4338]. MetaNetX MNXR101196.
- 2-dodecanoyl-sn-glycerol 3-phosphate + H2O => Dodecanoate (n-C12:0) + Glycerol 3-phosphate + 2 H+ in the cytosol. Lysophospholipase L2 (2-acylglycerophosphotidate, n-C12:0) (EC 3.1.1.5), encoded by pldB [ECO103_4338]. MetaNetX MNXR101162.
- 2-tetradecanoyl-sn-glycerol 3-phosphate + H2O => Glycerol 3-phosphate + 2 H+ + Tetradecanoate (n-C14:0) in the cytosol. Lysophospholipase L2 (2-acylglycerophosphotidate, n-C14:0) (EC 3.1.1.5), encoded by pldB [ECO103_4338]. MetaNetX MNXR101163.
- H2O + Phosphatidylethanolamine (didodecanoyl, n-C12:0) => 2-Acyl-sn-glycero-3-phosphoethanolamine (n-C12:0) + Dodecanoate (n-C12:0) + H+ in the periplasm. Phospholipase A1 (phosphatidylethanolamine, n-C12:0) (periplasm), encoded by pldA [ECO103_4342]. MetaNetX MNXR102974.
- H2O + Phosphatidylethanolamine (ditetradecanoyl, n-C14:0) => 2-Acyl-sn-glycero-3-phosphoethanolamine (n-C14:0) + H+ + Tetradecanoate (n-C14:0) in the periplasm. Phospholipase A1 (phosphatidylethanolamine, n-C14:0) (periplasm), encoded by pldA [ECO103_4342]. MetaNetX MNXR102975.
- H2O + Phosphatidylethanolamine (ditetradec-7-enoyl, n-C14:1) => 2-Acyl-sn-glycero-3-phosphoethanolamine (n-C14:1) + H+ + Tetradecenoate (n-C14:1) in the periplasm. Phospholipase A1 (phosphatidylethanolamine, n-C14:1) (periplasm), encoded by pldA [ECO103_4342]. MetaNetX MNXR102976.
- H2O + Phosphatidylethanolamine (dihexadecanoyl, n-C16:0) => 2-Acyl-sn-glycero-3-phosphoethanolamine (n-C16:0) + H+ + Hexadecanoate (n-C16:0) in the periplasm. Phospholipase A1 (phosphatidylethanolamine, n-C16:0) (periplasm) (EC 3.1.1.32), encoded by pldA [ECO103_4342]. MetaNetX MNXR102977.
- H2O + Phosphatidylethanolamine (dihexadec-9enoyl, n-C16:1) => 2-Acyl-sn-glycero-3-phosphoethanolamine (n-C16:1) + H+ + Hexadecenoate (n-C16:1) in the periplasm. Phospholipase A1 (phosphatidylethanolamine, n-C16:1) (periplasm), encoded by pldA [ECO103_4342]. MetaNetX MNXR102978.
- H2O + Phosphatidylethanolamine (dioctadecanoyl, n-C18:0) => 2-Acyl-sn-glycero-3-phosphoethanolamine (n-C18:0) + H+ + Octadecanoate (n-C18:0) in the periplasm. Phospholipase A1 (phosphatidylethanolamine, n-C18:0) (periplasm) (EC 3.1.1.32), encoded by pldA [ECO103_4342]. MetaNetX MNXR102979.
- H2O + Phosphatidylglycerophosphate (didodecanoyl, n-C12:0) => Phosphatidylglycerol (didodecanoyl, n-C12:0) + Phosphate in the periplasm. Phosphatidylglycerol phosphate phosphatase (periplasm, n-C14:0) (EC 3.1.3.27), encoded by pgpA [ECO103_0392] or pgpB [ECO103_1441]. MetaNetX MNXR102560.
- 2 Phosphatidylglycerol (didodecanoyl, n-C12:0) <=> Cardiolipin (tetradodecanoyl, n-C12:0) + Glycerol in the periplasm. Cardiolipin synthase (periplasmic, n-C12:0), encoded by ybhO [ECO103_0825] or cls [ECO103_1349]. MetaNetX MNXR96781.
- Cardiolipin (tetradodecanoyl, n-C12:0) + H2O => H+ + 1,2-didodecanoyl-sn-glycerol 3-phosphate + Phosphatidylglycerol (didodecanoyl, n-C12:0) in the periplasm. Cardiolipin hydrolase (periplasm, n-C12:0), no gene assigned. MetaNetX MNXR96774.
- H2O + 1,2-didodecanoyl-sn-glycerol 3-phosphate => 1,2-Diacyl-sn-glycerol (didodecanoyl, n-C12:0) + Phosphate in the periplasm. Phosphatidate phosphatase (periplasmic, n-C12:0), encoded by pgpB [ECO103_1441]. MetaNetX MNXR102347.
- H2O + 1,2-didodecanoyl-sn-glycerol 3-phosphate => 2-dodecanoyl-sn-glycerol 3-phosphate + Dodecanoate (n-C12:0) in the periplasm. Phospholipase A1 (phosphatidate, n-C12:0) (periplasm) (EC 3.1.1.32), encoded by pldA [ECO103_4342]. MetaNetX MNXR102967.
- H2O + 1,2-didodecanoyl-sn-glycerol 3-phosphate => 1-dodecanoyl-sn-glycerol 3-phosphate + Dodecanoate (n-C12:0) + H+ in the periplasm. Phospholipase A2 (phosphatidate, n-C12:0) (periplasm) (EC 3.1.1.4), encoded by pldA [ECO103_4342]. MetaNetX MNXR102989.
- 1-dodecanoyl-sn-glycerol 3-phosphate + H2O => Dodecanoate (n-C12:0) + Glycerol 3-phosphate + H+ in the periplasm. Lysophospholipase L1 (2-acylglycerophosphotidate, n-C12:0) (periplasm) (EC 3.1.1.5), encoded by tesA [ECO103_0470]. MetaNetX MNXR101141.
- H2O + Phosphatidylglycerol (didodecanoyl, n-C12:0) => 2-Acyl-sn-glycero-3-phosphoglycerol (n-C12:0) + Dodecanoate (n-C12:0) + H+ in the periplasm. Phospholipase A1 (phosphatidylglycerol, n-C12:0) (periplasm), encoded by pldA [ECO103_4342]. MetaNetX MNXR102981.
- H2O + Phosphatidylglycerol (didodecanoyl, n-C12:0) => 1-Acyl-sn-glycero-3-phosphoglycerol (n-C12:0) + Dodecanoate (n-C12:0) + H+ in the periplasm. Phospholipase A2 (phosphatidylglycerol, n-C12:0) (periplasm), encoded by pldA [ECO103_4342]. MetaNetX MNXR103003.
- 1-Acyl-sn-glycero-3-phosphoglycerol (n-C12:0) + H2O => Dodecanoate (n-C12:0) + Glycerophosphoglycerol + H+ in the periplasm. Lysophospholipase L1 (2-acylglycerophosphoglycerol, n-C12:0) (periplasm), encoded by tesA [ECO103_0470]. MetaNetX MNXR101155.
- Glycerophosphoglycerol + H2O => Glycerol 3-phosphate + Glycerol + H+ in the periplasm. Glycerophosphodiester phosphodiesterase (Glycerophosphoglycerol) (EC 3.1.4.46), encoded by glpQ [ECO103_2708]. MetaNetX MNXR100413.
- 2 Phosphatidylglycerol (ditetradecanoyl, n-C14:0) <=> Cardiolipin (tetratetradecanoyl, n-C14:0) + Glycerol in the periplasm. Cardiolipin synthase (periplasmic, n-C14:0), encoded by cls [ECO103_1349] or ybhO [ECO103_0825]. MetaNetX MNXR96782.
- Cardiolipin (tetratetradecanoyl, n-C14:0) + H2O => H+ + 1,2-ditetradecanoyl-sn-glycerol 3-phosphate + Phosphatidylglycerol (ditetradecanoyl, n-C14:0) in the periplasm. Cardiolipin hydrolase (periplasm, n-C14:0), no gene assigned. MetaNetX MNXR96775.
- H2O + 1,2-ditetradecanoyl-sn-glycerol 3-phosphate => 1,2-Diacyl-sn-glycerol (ditetradecanoyl, n-C14:0) + Phosphate in the periplasm. Phosphatidate phosphatase (periplasmic, n-C14:0), encoded by pgpB [ECO103_1441]. MetaNetX MNXR102348.
- H2O + 1,2-ditetradecanoyl-sn-glycerol 3-phosphate => 2-tetradecanoyl-sn-glycerol 3-phosphate + Tetradecanoate (n-C14:0) in the periplasm. Phospholipase A1 (phosphatidate, n-C14:0) (periplasm) (EC 3.1.1.32), encoded by pldA [ECO103_4342]. MetaNetX MNXR102968.
- H2O + 1,2-ditetradecanoyl-sn-glycerol 3-phosphate => 1-tetradecanoyl-sn-glycerol 3-phosphate + H+ + Tetradecanoate (n-C14:0) in the periplasm. Phospholipase A2 (phosphatidate, n-C14:0) (periplasm) (EC 3.1.1.4), encoded by pldA [ECO103_4342]. MetaNetX MNXR102990.
- 1-tetradecanoyl-sn-glycerol 3-phosphate + H2O => Glycerol 3-phosphate + H+ + Tetradecanoate (n-C14:0) in the periplasm. Lysophospholipase L1 (2-acylglycerophosphotidate, n-C14:0) (periplasm) (EC 3.1.1.5), encoded by tesA [ECO103_0470]. MetaNetX MNXR101142.
- H2O + Phosphatidylglycerol (ditetradecanoyl, n-C14:0) => 2-Acyl-sn-glycero-3-phosphoglycerol (n-C14:0) + H+ + Tetradecanoate (n-C14:0) in the periplasm. Phospholipase A1 (phosphatidylglycerol, n-C14:0) (periplasm), encoded by pldA [ECO103_4342]. MetaNetX MNXR102982.
- H2O + Phosphatidylglycerol (ditetradecanoyl, n-C14:0) => 1-Acyl-sn-glycero-3-phosphoglycerol (n-C14:0) + H+ + Tetradecanoate (n-C14:0) in the periplasm. Phospholipase A2 (phosphatidylglycerol, n-C14:0) (periplasm), encoded by pldA [ECO103_4342]. MetaNetX MNXR103004.
- 1-Acyl-sn-glycero-3-phosphoglycerol (n-C14:0) + H2O => Glycerophosphoglycerol + H+ + Tetradecanoate (n-C14:0) in the periplasm. Lysophospholipase L1 (2-acylglycerophosphoglycerol, n-C14:0) (periplasm), encoded by tesA [ECO103_0470]. MetaNetX MNXR101156.
- 2 Phosphatidylglycerol (ditetradec-7-enoyl, n-C14:1) <=> Cardiolipin (tetratetradec-7-enoyl, n-C14:1) + Glycerol in the periplasm. Cardiolipin synthase (periplasmic, n-C14:1), encoded by ybhO [ECO103_0825] or cls [ECO103_1349]. MetaNetX MNXR96783.
- Cardiolipin (tetratetradec-7-enoyl, n-C14:1) + H2O => H+ + 1,2-ditetradec-7-enoyl-sn-glycerol 3-phosphate + Phosphatidylglycerol (ditetradec-7-enoyl, n-C14:1) in the periplasm. Cardiolipin hydrolase (periplasm, n-C14:1), no gene assigned. MetaNetX MNXR96776.
- H2O + 1,2-ditetradec-7-enoyl-sn-glycerol 3-phosphate => 1,2-Diacyl-sn-glycerol (ditetradec-7-enoyl, n-C14:1) + Phosphate in the periplasm. Phosphatidate phosphatase (periplasmic, n-C14:1), encoded by pgpB [ECO103_1441]. MetaNetX MNXR102349.
- H2O + 1,2-ditetradec-7-enoyl-sn-glycerol 3-phosphate => 2-tetradec-7-enoyl-sn-glycerol 3-phosphate + Tetradecenoate (n-C14:1) in the periplasm. Phospholipase A1 (phosphatidate, n-C14:1) (periplasm) (EC 3.1.1.32), encoded by pldA [ECO103_4342]. MetaNetX MNXR102969.
- H2O + 1,2-ditetradec-7-enoyl-sn-glycerol 3-phosphate => 1-tetradec-7-enoyl-sn-glycerol 3-phosphate + H+ + Tetradecenoate (n-C14:1) in the periplasm. Phospholipase A2 (phosphatidate, n-C14:1) (periplasm) (EC 3.1.1.4), encoded by pldA [ECO103_4342]. MetaNetX MNXR102991.
- 1-tetradec-7-enoyl-sn-glycerol 3-phosphate + H2O => Glycerol 3-phosphate + H+ + Tetradecenoate (n-C14:1) in the periplasm. Lysophospholipase L1 (2-acylglycerophosphotidate, n-C14:1) (periplasm) (EC 3.1.1.5), encoded by tesA [ECO103_0470]. MetaNetX MNXR101143.
- H2O + Phosphatidylglycerol (ditetradec-7-enoyl, n-C14:1) => 2-Acyl-sn-glycero-3-phosphoglycerol (n-C14:1) + H+ + Tetradecenoate (n-C14:1) in the periplasm. Phospholipase A1 (phosphatidylglycerol, n-C14:1) (periplasm), encoded by pldA [ECO103_4342]. MetaNetX MNXR102983.
- H2O + Phosphatidylglycerol (ditetradec-7-enoyl, n-C14:1) => 1-Acyl-sn-glycero-3-phosphoglycerol (n-C14:1) + H+ + Tetradecenoate (n-C14:1) in the periplasm. Phospholipase A2 (phosphatidylglycerol, n-C14:1) (periplasm), encoded by pldA [ECO103_4342]. MetaNetX MNXR103005.
- 1-Acyl-sn-glycero-3-phosphoglycerol (n-C14:1) + H2O => Glycerophosphoglycerol + H+ + Tetradecenoate (n-C14:1) in the periplasm. Lysophospholipase L1 (2-acylglycerophosphoglycerol, n-C14:1) (periplasm), encoded by tesA [ECO103_0470]. MetaNetX MNXR101157.
- 2 Phosphatidylglycerol (dihexadecanoyl, n-C16:0) <=> Cardiolipin (tetrahexadecanoyl, n-C16:0) + Glycerol in the periplasm. Cardiolipin synthase (periplasmic, n-C16:0), encoded by ybhO [ECO103_0825] or cls [ECO103_1349]. MetaNetX MNXR96784.
- Cardiolipin (tetrahexadecanoyl, n-C16:0) + H2O => H+ + 1,2-dihexadecanoyl-sn-glycerol 3-phosphate + Phosphatidylglycerol (dihexadecanoyl, n-C16:0) in the periplasm. Cardiolipin hydrolase (periplasm, n-C16:0), no gene assigned. MetaNetX MNXR96777.
- H2O + 1,2-dihexadecanoyl-sn-glycerol 3-phosphate => 1,2-Diacyl-sn-glycerol (dihexadecanoyl, n-C16:0) + Phosphate in the periplasm. Phosphatidate phosphatase (periplasmic, n-C16:0) (EC 3.1.3.4), encoded by pgpB [ECO103_1441]. MetaNetX MNXR102350.
- H2O + 1,2-dihexadecanoyl-sn-glycerol 3-phosphate => 2-hexadecanoyl-sn-glycerol 3-phosphate + Hexadecanoate (n-C16:0) in the periplasm. Phospholipase A1 (phosphatidate, n-C16:0) (periplasm) (EC 3.1.1.32), encoded by pldA [ECO103_4342]. MetaNetX MNXR102970.
- H2O + 1,2-dihexadecanoyl-sn-glycerol 3-phosphate => 1-hexadecanoyl-sn-glycerol 3-phosphate + H+ + Hexadecanoate (n-C16:0) in the periplasm. Phospholipase A2 (phosphatidate, n-C16:0) (periplasm) (EC 3.1.1.4), encoded by pldA [ECO103_4342]. MetaNetX MNXR102992.
- 1-hexadecanoyl-sn-glycerol 3-phosphate + H2O => Glycerol 3-phosphate + H+ + Hexadecanoate (n-C16:0) in the periplasm. Lysophospholipase L1 (2-acylglycerophosphotidate, n-C16:0) (periplasm) (EC 3.1.1.5), encoded by tesA [ECO103_0470]. MetaNetX MNXR101144.
- H2O + Phosphatidylglycerol (dihexadecanoyl, n-C16:0) => 2-Acyl-sn-glycero-3-phosphoglycerol (n-C16:0) + H+ + Hexadecanoate (n-C16:0) in the periplasm. Phospholipase A1 (phosphatidylglycerol, n-C16:0) (periplasm), encoded by pldA [ECO103_4342]. MetaNetX MNXR102984.
- H2O + Phosphatidylglycerol (dihexadecanoyl, n-C16:0) => 1-Acyl-sn-glycero-3-phosphoglycerol (n-C16:0) + H+ + Hexadecanoate (n-C16:0) in the periplasm. Phospholipase A2 (phosphatidylglycerol, n-C16:0) (periplasm), encoded by pldA [ECO103_4342]. MetaNetX MNXR103006.
- 1-Acyl-sn-glycero-3-phosphoglycerol (n-C16:0) + H2O => Glycerophosphoglycerol + H+ + Hexadecanoate (n-C16:0) in the periplasm. Lysophospholipase L1 (2-acylglycerophosphoglycerol, n-C16:0) (periplasm), encoded by tesA [ECO103_0470]. MetaNetX MNXR101158.
- 2 Phosphatidylglycerol (dihexadec-9-enoyl, n-C16:1) <=> Cardiolipin (tetrahexadec-9-enoyl, n-C16:1) + Glycerol in the periplasm. Cardiolipin synthase (periplasmic, n-C16:1), encoded by cls [ECO103_1349] or ybhO [ECO103_0825]. MetaNetX MNXR96786.
- Cardiolipin (tetrahexadec-9-enoyl, n-C16:1) + H2O => H+ + 1,2-dihexadec-9-enoyl-sn-glycerol 3-phosphate + Phosphatidylglycerol (dihexadec-9-enoyl, n-C16:1) in the periplasm. Cardiolipin hydrolase (periplasm, n-C16:1), no gene assigned. MetaNetX MNXR96778.
- H2O + 1,2-dihexadec-9-enoyl-sn-glycerol 3-phosphate => 1,2-Diacyl-sn-glycerol (dihexadec-9-enoyl, n-C16:1) + Phosphate in the periplasm. Phosphatidate phosphatase (periplasmic, n-C16:1), encoded by pgpB [ECO103_1441]. MetaNetX MNXR102353.
- H2O + 1,2-dihexadec-9-enoyl-sn-glycerol 3-phosphate => 2-hexadec-9-enoyl-sn-glycerol 3-phosphate + Hexadecenoate (n-C16:1) in the periplasm. Phospholipase A1 (phosphatidate, n-C16:1) (periplasm), encoded by pldA [ECO103_4342]. MetaNetX MNXR102971.
- H2O + 1,2-dihexadec-9-enoyl-sn-glycerol 3-phosphate => 1-hexadec-9-enoyl-sn-glycerol 3-phosphate + H+ + Hexadecenoate (n-C16:1) in the periplasm. Phospholipase A2 (phosphatidate, n-C16:1) (periplasm), encoded by pldA [ECO103_4342]. MetaNetX MNXR102993.
- 1-hexadec-9-enoyl-sn-glycerol 3-phosphate + H2O => Glycerol 3-phosphate + H+ + Hexadecenoate (n-C16:1) in the periplasm. Lysophospholipase L1 (2-acylglycerophosphotidate, n-C16:1) (periplasm), encoded by tesA [ECO103_0470]. MetaNetX MNXR101145.
- H2O + Phosphatidylglycerol (dihexadec-9-enoyl, n-C16:1) => 2-Acyl-sn-glycero-3-phosphoglycerol (n-C16:1) + H+ + Hexadecenoate (n-C16:1) in the periplasm. Phospholipase A1 (phosphatidylglycerol, n-C16:1) (periplasm), encoded by pldA [ECO103_4342]. MetaNetX MNXR102985.
- H2O + Phosphatidylglycerol (dihexadec-9-enoyl, n-C16:1) => 1-Acyl-sn-glycero-3-phosphoglycerol (n-C16:1) + H+ + Hexadecenoate (n-C16:1) in the periplasm. Phospholipase A2 (phosphatidylglycerol, n-C16:1) (periplasm), encoded by pldA [ECO103_4342]. MetaNetX MNXR103007.
- 1-Acyl-sn-glycero-3-phosphoglycerol (n-C16:1) + H2O => Glycerophosphoglycerol + H+ + Hexadecenoate (n-C16:1) in the periplasm. Lysophospholipase L1 (2-acylglycerophosphoglycerol, n-C16:1) (periplasm), encoded by tesA [ECO103_0470]. MetaNetX MNXR101159.
- 2 Phosphatidylglycerol (dioctadecanoyl, n-C18:0) <=> Cardiolipin (tetraoctadecanoyl, n-C18:0) + Glycerol in the periplasm. Cardiolipin synthase (periplasmic, n-C18:0), encoded by ybhO [ECO103_0825] or cls [ECO103_1349]. MetaNetX MNXR96787.
- Cardiolipin (tetraoctadecanoyl, n-C18:0) + H2O => H+ + 1,2-dioctadecanoyl-sn-glycerol 3-phosphate + Phosphatidylglycerol (dioctadecanoyl, n-C18:0) in the periplasm. Cardiolipin hydrolase (periplasm, n-C18:0), no gene assigned. MetaNetX MNXR96779.
- H2O + 1,2-dioctadecanoyl-sn-glycerol 3-phosphate => 1,2-Diacyl-sn-glycerol (dioctadecanoyl, n-C18:0) + Phosphate in the periplasm. Phosphatidate phosphatase (periplasmic, n-C18:0), encoded by pgpB [ECO103_1441]. MetaNetX MNXR102354.
- H2O + 1,2-dioctadecanoyl-sn-glycerol 3-phosphate => 2-octadecanoyl-sn-glycerol 3-phosphate + Octadecanoate (n-C18:0) in the periplasm. Phospholipase A1 (phosphatidate, n-C18:0) (periplasm) (EC 3.1.1.32), encoded by pldA [ECO103_4342]. MetaNetX MNXR102972.
- H2O + 1,2-dioctadecanoyl-sn-glycerol 3-phosphate => 1-octadecanoyl-sn-glycerol 3-phosphate + H+ + Octadecanoate (n-C18:0) in the periplasm. Phospholipase A2 (phosphatidate, n-C18:0) (periplasm) (EC 3.1.1.4), encoded by pldA [ECO103_4342]. MetaNetX MNXR102994.
- 1-octadecanoyl-sn-glycerol 3-phosphate + H2O => Glycerol 3-phosphate + H+ + Octadecanoate (n-C18:0) in the periplasm. Lysophospholipase L1 (2-acylglycerophosphotidate, n-C18:0) (periplasm) (EC 3.1.1.5), encoded by tesA [ECO103_0470]. MetaNetX MNXR101146.
- H2O + Phosphatidylglycerol (dioctadecanoyl, n-C18:0) => 2-Acyl-sn-glycero-3-phosphoglycerol (n-C18:0) + H+ + Octadecanoate (n-C18:0) in the periplasm. Phospholipase A1 (phosphatidylglycerol, n-C18:0) (periplasm), encoded by pldA [ECO103_4342]. MetaNetX MNXR102986.
- H2O + Phosphatidylglycerol (dioctadecanoyl, n-C18:0) => 1-Acyl-sn-glycero-3-phosphoglycerol (n-C18:0) + H+ + Octadecanoate (n-C18:0) in the periplasm. Phospholipase A2 (phosphatidylglycerol, n-C18:0) (periplasm), encoded by pldA [ECO103_4342]. MetaNetX MNXR103008.
- 1-Acyl-sn-glycero-3-phosphoglycerol (n-C18:0) + H2O => Glycerophosphoglycerol + H+ + Octadecanoate (n-C18:0) in the periplasm. Lysophospholipase L1 (2-acylglycerophosphoglycerol, n-C18:0) (periplasm), encoded by tesA [ECO103_0470]. MetaNetX MNXR101160.
- 2 Phosphatidylglycerol (dioctadec-11-enoyl, n-C18:1) <=> Cardiolipin (tetraoctadec-11-enoyl, n-C18:1) + Glycerol in the periplasm. Cardiolipin synthase (periplasmic, n-C18:1), encoded by ybhO [ECO103_0825] or cls [ECO103_1349]. MetaNetX MNXR96788.
- Cardiolipin (tetraoctadec-11-enoyl, n-C18:1) + H2O => H+ + 1,2-dioctadec-11-enoyl-sn-glycerol 3-phosphate + Phosphatidylglycerol (dioctadec-11-enoyl, n-C18:1) in the periplasm. Cardiolipin hydrolase (periplasm, n-C18:1), no gene assigned. MetaNetX MNXR96780.
- H2O + 1,2-dioctadec-11-enoyl-sn-glycerol 3-phosphate => 1,2-Diacyl-sn-glycerol (dioctadec-11-enoyl, n-C18:1) + Phosphate in the periplasm. Phosphatidate phosphatase (periplasmic, n-C18:1), encoded by pgpB [ECO103_1441]. MetaNetX MNXR102356.
- H2O + 1,2-dioctadec-11-enoyl-sn-glycerol 3-phosphate => 2-octadec-11-enoyl-sn-glycerol 3-phosphate + Octadecenoate (n-C18:1) in the periplasm. Phospholipase A1 (phosphatidate, n-C18:1) (periplasm), encoded by pldA [ECO103_4342]. MetaNetX MNXR102973.
- H2O + 1,2-dioctadec-11-enoyl-sn-glycerol 3-phosphate => 1-octadec-11-enoyl-sn-glycerol 3-phosphate + H+ + Octadecenoate (n-C18:1) in the periplasm. Phospholipase A2 (phosphatidate, n-C18:1) (periplasm), encoded by pldA [ECO103_4342]. MetaNetX MNXR102995.
- 1-octadec-11-enoyl-sn-glycerol 3-phosphate + H2O => Glycerol 3-phosphate + H+ + Octadecenoate (n-C18:1) in the periplasm. Lysophospholipase L1 (2-acylglycerophosphotidate, n-C18:1) (periplasm), encoded by tesA [ECO103_0470]. MetaNetX MNXR101147.
- H2O + Phosphatidylglycerol (dioctadec-11-enoyl, n-C18:1) => 2-Acyl-sn-glycero-3-phosphoglycerol (n-C18:1) + H+ + Octadecenoate (n-C18:1) in the periplasm. Phospholipase A1 (phosphatidylglycerol, n-C18:1) (periplasm), encoded by pldA [ECO103_4342]. MetaNetX MNXR102987.
- H2O + Phosphatidylglycerol (dioctadec-11-enoyl, n-C18:1) => 1-Acyl-sn-glycero-3-phosphoglycerol (n-C18:1) + H+ + Octadecenoate (n-C18:1) in the periplasm. Phospholipase A2 (phosphatidylglycerol, n-C18:1) (periplasm), encoded by pldA [ECO103_4342]. MetaNetX MNXR103009.
- 1-Acyl-sn-glycero-3-phosphoglycerol (n-C18:1) + H2O => Glycerophosphoglycerol + H+ + Octadecenoate (n-C18:1) in the periplasm. Lysophospholipase L1 (2-acylglycerophosphoglycerol, n-C18:1) (periplasm), encoded by tesA [ECO103_0470]. MetaNetX MNXR101161.
- H2O + Phosphatidylethanolamine (dioctadec-11-enoyl, n-C18:1) => 2-Acyl-sn-glycero-3-phosphoethanolamine (n-C18:1) + H+ + Octadecenoate (n-C18:1) in the periplasm. Phospholipase A1 (phosphatidylethanolamine, n-C18:1) (periplasm), encoded by pldA [ECO103_4342]. MetaNetX MNXR102980.
- H2O + Phosphatidylglycerophosphate (ditetradecanoyl, n-C14:0) => Phosphatidylglycerol (ditetradecanoyl, n-C14:0) + Phosphate in the periplasm. Phosphatidylglycerol phosphate phosphatase (periplasm, n-C14:0), encoded by pgpA [ECO103_0392] or pgpB [ECO103_1441]. MetaNetX MNXR102561.
- H2O + Phosphatidylglycerophosphate (ditetradec-7-enoyl, n-C14:1) => Phosphatidylglycerol (ditetradec-7-enoyl, n-C14:1) + Phosphate in the periplasm. Phosphatidylglycerol phosphate phosphatase (periplasm, n-C14:1), encoded by pgpA [ECO103_0392] or pgpB [ECO103_1441]. MetaNetX MNXR102562.
- H2O + Phosphatidylglycerophosphate (dihexadecanoyl, n-C16:0) => Phosphatidylglycerol (dihexadecanoyl, n-C16:0) + Phosphate in the periplasm. Phosphatidylglycerol phosphate phosphatase (periplasm, n-C16:0) (EC 3.1.3.27), encoded by pgpA [ECO103_0392] or pgpB [ECO103_1441]. MetaNetX MNXR102563.
- H2O + Phosphatidylglycerophosphate (dihexadec-9-enoyl, n-C16:1) => Phosphatidylglycerol (dihexadec-9-enoyl, n-C16:1) + Phosphate in the periplasm. Phosphatidylglycerol phosphate phosphatase (periplasm, n-C16:1) (EC 3.1.3.27), encoded by pgpA [ECO103_0392] or pgpB [ECO103_1441]. MetaNetX MNXR102565.
- H2O + Phosphatidylglycerophosphate (dioctadecanoyl, n-C18:0) => Phosphatidylglycerol (dioctadecanoyl, n-C18:0) + Phosphate in the periplasm. Phosphatidylglycerol phosphate phosphatase (periplasm, n-C18:0) (EC 3.1.3.27), encoded by pgpA [ECO103_0392] or pgpB [ECO103_1441]. MetaNetX MNXR102566.
- H2O + Phosphatidylglycerophosphate (dioctadec-11-enoyl, n-C18:1) => Phosphatidylglycerol (dioctadec-11-enoyl, n-C18:1) + Phosphate in the periplasm. Phosphatidylglycerol phosphate phosphatase (periplasm, n-C18:1) (EC 3.1.3.27), encoded by pgpA [ECO103_0392] or pgpB [ECO103_1441]. MetaNetX MNXR102567.
- H2O + Phosphatidylethanolamine (didodecanoyl, n-C12:0) => 1-Acyl-sn-glycero-3-phosphoethanolamine (n-C12:0) + Dodecanoate (n-C12:0) + H+ in the periplasm. Phospholipase A2 (phosphatidylethanolamine, n-C12:0) (periplasm), encoded by pldA [ECO103_4342]. MetaNetX MNXR102996.
- 1-Acyl-sn-glycero-3-phosphoethanolamine (n-C12:0) + H2O => Dodecanoate (n-C12:0) + Sn-Glycero-3-phosphoethanolamine + H+ in the periplasm. Lysophospholipase L1 (2-acylglycerophosphoethanolamine, n-C12:0) (periplasm), encoded by tesA [ECO103_0470]. MetaNetX MNXR101148.
- Sn-Glycero-3-phosphoethanolamine + H2O => Ethanolamine + Glycerol 3-phosphate + H+ in the periplasm. Glycerophosphodiester phosphodiesterase (Glycerophosphoethanolamine) (EC 3.1.4.46, 3.1.4.2), encoded by glpQ [ECO103_2708]. Rhea 29320, 29322; KEGG R01470; MetaNetX MNXR100411.
- H2O + Phosphatidylethanolamine (ditetradecanoyl, n-C14:0) => 1-Acyl-sn-glycero-3-phosphoethanolamine (n-C14:0) + H+ + Tetradecanoate (n-C14:0) in the periplasm. Phospholipase A2 (phosphatidylethanolamine, n-C14:0) (periplasm), encoded by pldA [ECO103_4342]. MetaNetX MNXR102997.
- 1-Acyl-sn-glycero-3-phosphoethanolamine (n-C14:0) + H2O => Sn-Glycero-3-phosphoethanolamine + H+ + Tetradecanoate (n-C14:0) in the periplasm. Lysophospholipase L1 (2-acylglycerophosphoethanolamine, n-C14:0) (periplasm), encoded by tesA [ECO103_0470]. MetaNetX MNXR101149.
- H2O + Phosphatidylethanolamine (ditetradec-7-enoyl, n-C14:1) => 1-Acyl-sn-glycero-3-phosphoethanolamine (n-C14:1) + H+ + Tetradecenoate (n-C14:1) in the periplasm. Phospholipase A2 (phosphatidylethanolamine, n-C14:1) (periplasm), encoded by pldA [ECO103_4342]. MetaNetX MNXR102998.
- 1-Acyl-sn-glycero-3-phosphoethanolamine (n-C14:1) + H2O => Sn-Glycero-3-phosphoethanolamine + H+ + Tetradecenoate (n-C14:1) in the periplasm. Lysophospholipase L1 (2-acylglycerophosphoethanolamine, n-C14:1) (periplasm), encoded by tesA [ECO103_0470]. MetaNetX MNXR101150.
- H2O + Phosphatidylethanolamine (dihexadecanoyl, n-C16:0) => 1-Acyl-sn-glycero-3-phosphoethanolamine (n-C16:0) + H+ + Hexadecanoate (n-C16:0) in the periplasm. Phospholipase A2 (phosphatidylethanolamine, n-C16:0) (periplasm), encoded by pldA [ECO103_4342]. MetaNetX MNXR102999.
- 1-Acyl-sn-glycero-3-phosphoethanolamine (n-C16:0) + H2O => Sn-Glycero-3-phosphoethanolamine + H+ + Hexadecanoate (n-C16:0) in the periplasm. Lysophospholipase L1 (2-acylglycerophosphoethanolamine, n-C16:0) (periplasm), encoded by tesA [ECO103_0470]. Rhea 40891, 40893; MetaNetX MNXR101151.
- H2O + Phosphatidylethanolamine (dihexadec-9enoyl, n-C16:1) => 1-Acyl-sn-glycero-3-phosphoethanolamine (n-C16:1) + H+ + Hexadecenoate (n-C16:1) in the periplasm. Phospholipase A2 (phosphatidylethanolamine, n-C16:1) (periplasm), encoded by pldA [ECO103_4342]. MetaNetX MNXR103000.
- 1-Acyl-sn-glycero-3-phosphoethanolamine (n-C16:1) + H2O => Sn-Glycero-3-phosphoethanolamine + H+ + Hexadecenoate (n-C16:1) in the periplasm. Lysophospholipase L1 (2-acylglycerophosphoethanolamine, n-C16:1) (periplasm), encoded by tesA [ECO103_0470]. MetaNetX MNXR101152.
- H2O + Phosphatidylethanolamine (dioctadecanoyl, n-C18:0) => 1-Acyl-sn-glycero-3-phosphoethanolamine (n-C18:0) + H+ + Octadecanoate (n-C18:0) in the periplasm. Phospholipase A2 (phosphatidylethanolamine, n-C18:0) (periplasm), encoded by pldA [ECO103_4342]. MetaNetX MNXR143296.
- 1-Acyl-sn-glycero-3-phosphoethanolamine (n-C18:0) + H2O => Sn-Glycero-3-phosphoethanolamine + H+ + Octadecanoate (n-C18:0) in the periplasm. Lysophospholipase L1 (2-acylglycerophosphoethanolamine, n-C18:0) (periplasm), encoded by tesA [ECO103_0470]. MetaNetX MNXR143196.
- H2O + Phosphatidylethanolamine (dioctadec-11-enoyl, n-C18:1) => 1-Acyl-sn-glycero-3-phosphoethanolamine (n-C18:1) + H+ + Octadecenoate (n-C18:1) in the periplasm. Phospholipase A2 (phosphatidylethanolamine, n-C18:1) (periplasm), encoded by pldA [ECO103_4342]. MetaNetX MNXR103002.
- 1-Acyl-sn-glycero-3-phosphoethanolamine (n-C18:1) + H2O => Sn-Glycero-3-phosphoethanolamine + H+ + Octadecenoate (n-C18:1) in the periplasm. Lysophospholipase L1 (2-acylglycerophosphoethanolamine, n-C18:1) (periplasm), encoded by tesA [ECO103_0470]. MetaNetX MNXR101154.